Sorafenib-resistant PDGFR mutants

Organism: Homo sapiens
Source: Reactome R-HSA-9674404

Sorafenib is a type II tyrosine kinase inhibitor that is approved for use in hepatocellular and renal cell carcinoma, and that is often used as a second-line treatment for imatinib-resistant tumors. Despite its initial efficacy, resistance to sorafenib often develops (reviewed in Molina-Ruiz et al, 2017).
Evidence (PubMed): 22089421, 29431086

Part of: Drug resistance of PDGFR mutants

Steps:

1. Sorafenib-resistant PDGFR mutants don't bind sorefenib
Failed reaction: it does not take place, and no products form. Normal inputs: sorafenib [cytosol] + sorafenib-resistant PDGFR mutants [plasma membrane]
Sorafenib has broader effectiveness against many imatinib-resistant PDGFR mutations that sunitinib, however both D842V and S601P show resistance to inhibition by sorafenib as well (Heinrich et al, 2012; Salemi et al, 2009; reviewed in Corless et al, 2011).
Where:
  sorafenib = sorafenib [Guide to Pharmacology:5711]
  sorafenib-resistant PDGFR mutants = any of PDGFRA S601P, PDGFRA D842V
Evidence (PubMed): 22665524, 22089421, 19210352

Genes (1): PDGFRA